Curated chemical-gene interactions, Comparative Toxicogenomics Database
Organism: Mus musculus

The compound analog results in decreased expression of mRNA:
- Arhgef19, Bcl3, Bcl9l, Caskin1, Fam53b, Fam78a, Foxo6, Gprc5b, Hspa1b, Lmtk3, Lzts1, Nol4l, P2ry6, Prr5, Prrt2, Rnf145, Sema7a, Sned1, Srcin1, Tbxa2r (PMID 36279966)

The compound analog results in increased expression of mRNA:
- Acot2, Arhgef2, Atf3, Atf4, Calr, Chac1, Ddit3, Eif4ebp1, Gramd2a, Jdp2, Mthfd2, Mvk, Neat1, Sesn2, Slc1a4, Slc7a11, Stard4, Trib3 (PMID 36279966)

Interactions in context:
- the compound inhibits the reaction [Lipopolysaccharides results in increased expression of IL1B mRNA] (PMID 18841975)
- the compound inhibits the reaction [Lipopolysaccharides affects the localization of NFKB1 protein] (PMID 18841975)
- the compound inhibits the reaction [Lipopolysaccharides results in increased phosphorylation of and results in increased degradation of NFKBIA protein] (PMID 18841975)
- the compound inhibits the reaction [Lipopolysaccharides results in increased expression of NOS2 mRNA] (PMID 18841975)
- the compound inhibits the reaction [Lipopolysaccharides results in increased expression of NOS2 protein] (PMID 18841975)
- the compound inhibits the reaction [Lipopolysaccharides results in increased expression of PTGS2 mRNA] (PMID 18841975)
- the compound inhibits the reaction [Lipopolysaccharides results in increased expression of PTGS2 protein] (PMID 18841975)
- the compound inhibits the reaction [Lipopolysaccharides affects the localization of RELA protein] (PMID 18841975)
- the compound inhibits the reaction [Lipopolysaccharides results in increased expression of TNF mRNA] (PMID 18841975)

Effects on cell and tissue processes:
- the compound analog affects reactive oxygen species metabolic process, in Leydig Cells, Cell Line (PMID 36279966)
- [the compound analog affects reactive oxygen species metabolic process] which results in decreased abundance of Reactive Oxygen Species, in Leydig Cells, Cell Line (PMID 36279966)

Compound: sinapinic acid (MeSH C073734)
